Curated chemical-gene interactions, Comparative Toxicogenomics Database
Organism: Danio rerio

Effects on cell and tissue processes:
- [Cadmium affects metabolic process] which results in increased abundance of the compound, in Intestines (PMID 39288879)
- [[Cadmium co-treated with [Polypropylenes results in increased abundance of Microplastics]] affects metabolic process] which results in increased abundance of the compound, in Intestines (PMID 39288879)

Compound: 9-hydroperoxy-11,12-octadecadienoic acid (MeSH C049606)
